MNXR183919: protein-N(pi)-phosphohistidine--maltose phosphotransferase

Reaction: alpha-maltose 6'-phosphate (MNXM1104316) [side 1] + Protein-Histidines (MNXM680853) [side 1] = D-maltose (MNXM1106000) [side 2] + H(+) (MNXM1) [side 1] + N(pros)-phospho-L-histidine residue (MNXM726468) [side 1]
Mass and charge balanced. Transport between compartments.
EC numbers: 2.7.1.208 (protein-N(pi)-phosphohistidine--maltose phosphotransferase)

The same reaction in each source database:
- ModelSEED rxn41216: Maltose [outside] + PTSH-PHOSPHORYLATED [inside] = Protein-Histidines [inside] + CPD-15982 [inside]
